Data on one enzyme class from the literature (BRENDA) (part 4 of 6)
Reaction: ATP + a long-chain fatty acid + CoA = AMP + diphosphate + an acyl-CoA
Natural substrates and products in Arabidopsis thaliana: peroxisomal acyl-CoA synthetase activity is essential for seedling development [Fulda 2004]; lacs2-1 mutation results in a defective cutin layer [Schnurr 2004]; the OPC-8:CoA ligase catalyses an essential step in jasmonic acid biosynthesis by initiating the beta-oxidative chain shortening of the carboxylic acid side chain of its precursors, and, in accordance with this function, the protein is localized in peroxisomes [Kienow 2008]; ATP + arachidonate + CoA -> AMP + diphosphate + arachidonoyl-CoA [De Marcos Lousa 2013]; ATP + a long-chain fatty acid + CoA -> AMP + diphosphate + an acyl-CoA [Jessen 2015]
Substrates and products in Arabidopsis thaliana: ATP + 16-hydroxypalmitic acid + CoA -> AMP + diphosphate + 16-hydroxypalmitoyl-CoA (isoenzyme LACS2) [Schnurr 2004]; ATP + palmitate + CoA -> AMP + diphosphate + palmitoyl-CoA [Schnurr 2004, Jessen 2015]; ATP + 12-oxo-phytodienoic acid + CoA -> AMP + diphosphate + 12-oxo-phytodienoyl-CoA [Kienow 2008]; ATP + 3-oxo-2(2'-[Z]-pentenyl)cyclopentane-1-hexanoic acid + CoA -> AMP + diphosphate + 3-oxo-2(2'-[Z]-pentenyl)cyclopentane-1-hexanoyl-CoA [Kienow 2008]; ATP + 3-oxo-2(2'-[Z]-pentenyl)cyclopentane-1-octanoic acid + CoA -> AMP + diphosphate + 3-oxo-2(2'-[Z]-pentenyl)cyclopentane-1-octanoyl-CoA (preferred substrate) [Kienow 2008]; ATP + dinor-12-oxo-phytodienoic acid + CoA -> AMP + diphosphate + dinor-12-oxo-phytodienoyl-CoA [Kienow 2008]; ATP + jasmonic acid + CoA -> AMP + diphosphate + jasmonyl-CoA [Kienow 2008]; ATP + myristic acid + CoA -> AMP + diphosphate + myristoyl-CoA [Kienow 2008]; enzyme family members display activity towards different biosynthetic precursors of jasmonic acid, including 12-oxo-phytodienoic acid, i.e. OPDA, dinor-OPDA, 3-oxo-2(2'-[Z]-pentenyl)cyclopentane-1-octanoic acid, i.e. OPC-8, and OPC-6, substrate specificity of protein At1g20510 readily converting OPDA, dnOPDA, OPC-8, OPC-6, and myristic acid, OPC-8 is the preferred substrate, overview [Kienow 2008]; ATP + Bodipy-C16 + CoA -> ? [Pulsifer 2012]; ATP + C1-Bodipy-C12 + CoA -> ? [Pulsifer 2012]; Arabidopsis isoforms LACS1-3 display broad substrate specificities, ranging from saturated and monounsaturated C16, C18 and C20 fatty acids to saturated very-long-chain fatty acids [Pulsifer 2012]; ATP + octanoate + CoA -> AMP + diphosphate + octanoyl-CoA [De Marcos Lousa 2013]; ATP + oleate + CoA -> AMP + diphosphate + oleoyl-CoA (isoform LACS7 has a much higher ratio of oleoyl-CoA to octanoyl-CoA synthetase activity compared to isoform LCS6) [De Marcos Lousa 2013]; ATP + alpha-linoleate + CoA -> AMP + diphosphate + alpha-linoleoyl-CoA (best substrate) [Jessen 2015]; ATP + hexadecatrienoate + CoA -> AMP + diphosphate + hexadecatrienoyl-CoA [Jessen 2015]; ATP + linoleate + CoA -> AMP + diphosphate + linoleoyl-CoA [Jessen 2015]; ATP + oleate + CoA -> AMP + diphosphate + oleoyl-CoA [Jessen 2015]; ATP + stearate + CoA -> AMP + diphosphate + stearoyl-CoA [Jessen 2015]
Cofactors in Arabidopsis thaliana: ATP [Kienow 2008, Pulsifer 2012, De Marcos Lousa 2013, Jessen 2015]
Metals and ions in Arabidopsis thaliana: Mg2+ [Kienow 2008]
Activators (+) in Arabidopsis thaliana: the enzyme is inducible by wounding [Kienow 2008]
KM in Arabidopsis thaliana: 0.0314 mM for 16-hydroxypalmitic acid (isoenzyme LACS2) [Schnurr 2004]; 0.0814 mM for palmitate (isoenzyme LACS2) [Schnurr 2004]; Michaelis-Menten kinetics [Kienow 2008]
Function in Arabidopsis thaliana: lacs9 null mutant do not show any detectable phenotype. Disruption of LACS8 in the lacs8 mutant and lacs8 lacs9 double mutant, and over-expression of LACS8, do not affect the seed fatty acid content [Zhao 2010]; physiological function (isozyme LACS9 is the major LACS isoform involved in plastidial fatty acid export for triacylglycerol formation. Isozymes LACS1 and LACS9 have overlapping functions in triacylglycerol biosynthesis. LACS1 is localized in the endoplasmic reticulum and is involved in cuticular lipid synthesis) [Zhao 2010]; physiological function (Arabidopsis long-chain acyl-CoA synthetase isoforms LACS1, LACS2, and LACS3 facilitate fatty acid uptake in yeast. Expression of each isoform in yeast results in uptake of the long-chain fatty acid analogue, C1-Bodipy-C12. Only expression of LACS1 results in uptake of the very-long-chain fatty acid analogue, Bodipy-C16) [Pulsifer 2012]; physiological function (isoforms LACS4 and LACS9 are involved in fatty acid transfer between endoplasmic reticulum and plastid) [Jessen 2015]
Localisation in Arabidopsis thaliana: peroxisome [Fulda 2004, Kienow 2008, De Marcos Lousa 2013]; subcellular localization study [Kienow 2008]; chloroplast (only LACS9 resides in the plastid, the site of de novo fatty acid synthesis) [Zhao 2010]; endoplasmic reticulum (isozymne LACS1) [Zhao 2010]; subcellular localization of isozymes, overview [Zhao 2010]; endoplasmic reticulum (isoform LACS4) [Jessen 2015]; plastid (isoform LACS9) [Jessen 2015]
Source tissue in Arabidopsis thaliana: seedling [Fulda 2004]; epidermis (isoenzyme LACS2) [Schnurr 2004]; leaf (expression is limited to cells of the adaxial and abaxial epidermal layers, isoenzyme LACS2) [Schnurr 2004]; expressed in young, rapidly expanding tissues, isoenzyme LACS2 [Schnurr 2004]; leaf (expression levels of OPCL1) [Kienow 2008]; embryo (isozyme LACS8 shows the highest expression level in the embryo) [Zhao 2010]; tissue distribution of isozyme expression, overview [Zhao 2010]; seed (LACS1, LACS2, LACS4, LACS8, and LACS9) [Zhao 2010]; leaf [Jessen 2015]
Variants in Arabidopsis thaliana: construction of opcl1 mutant, At1g20510-KO-1, plants, which show no induction of jasmonate by wounding in contrast to the wild-type plants, jasmonate profiles in leaves, overview [Kienow 2008]
Subunits in Arabidopsis thaliana: homodimer (2 * 75000, SDS-PAGE) [De Marcos Lousa 2013]
Molecular weight in Arabidopsis thaliana: 75000 Da (2 * 75000, SDS-PAGE) [De Marcos Lousa 2013]; 150000 Da (gel filtration) [De Marcos Lousa 2013]
Cloning in Arabidopsis thaliana: expressed in a yeast fat1DELTA mutant which is deficient in both very-long-chain acyl-CoA synthetase activity and exogenous fatty acid uptake [Pulsifer 2012]
Substrates and products in Geobacillus thermodenitrificans: ATP + acetate + CoA -> AMP + diphosphate + acetyl-CoA (isoform Facl1 exhibits less than 10% activity and isoform Facl2 exhibits about 20% activity) [Dong 2012]; ATP + arachidonate + CoA -> AMP + diphosphate + arachidonoyl-CoA (isoform Facl1 exhibits about 40% activity and isoform Facl2 exhibits about 60% activity) [Dong 2012]; ATP + behenoate + CoA -> AMP + diphosphate + behenoyl-CoA (isoform Facl1 exhibits about 20% activity and isoform Facl2 exhibits about 65% activity) [Dong 2012]; ATP + butyrate + CoA -> AMP + diphosphate + butyryl-CoA (isoform Facl1 exhibits about 20% activity and isoform Facl2 exhibits about 40% activity) [Dong 2012]; ATP + caproate + CoA -> AMP + diphosphate + caproyl-CoA (most preferred substrate for isoform Facl1 (100% activity)) [Dong 2012]; ATP + capryloate + CoA -> AMP + diphosphate + capryloyl-CoA (isoform Facl1 exhibits about 50% activity and isoform Facl2 exhibits about 45% activity) [Dong 2012]; ATP + hexacosanoate + CoA -> AMP + diphosphate + hexacosanoyl-CoA (isoform Facl1 exhibits about 8% activity and isoform Facl2 exhibits about 23% activity) [Dong 2012]; ATP + laurate + CoA -> AMP + diphosphate + lauryl-CoA (isoform Facl1 exhibits about 90% activity and isoform Facl2 exhibits about 55% activity) [Dong 2012]; ATP + lignocerate + CoA -> AMP + diphosphate + lignoceryl-CoA (isoform Facl1 exhibits about 20% activity and isoform Facl2 exhibits about 30% activity) [Dong 2012]; ATP + linoleate + CoA -> AMP + diphosphate + linoleoyl-CoA [Dong 2012]; ATP + melissoate + CoA -> AMP + diphosphate + melissoyl-CoA (isoform Facl1 exhibits about 3% activity and isoform Facl2 exhibits about 1% activity) [Dong 2012]; ATP + myristate + CoA -> AMP + diphosphate + myristoyl-CoA (isoform Facl1 exhibits about 65% activity and isoform Facl2 exhibits about 85% activity) [Dong 2012]; ATP + octacosanoate + CoA -> AMP + diphosphate + octacosanoyl-CoA (isoform Facl1 exhibits about 5% activity and isoform Facl2 exhibits about 3% activity) [Dong 2012]; ATP + palmitate + CoA -> AMP + diphosphate + palmitoyl-CoA (most preferred substrate for isoform Facl2 (100% activity)) [Dong 2012]; ATP + stearate + CoA -> AMP + diphosphate + stearyl-CoA (isoform Facl1 exhibits about 45% activity and isoform Facl2 exhibits about 75% activity) [Dong 2012]; unsaturated fatty acids such as 14:1, 16:1, 18:1, 22:1, 18:3(n-3), 20:3(n-6) fatty acids and arachidonic acid are no substrates of isoform Facl1 or Facl2 [Dong 2012]
Cofactors in Geobacillus thermodenitrificans: ATP [Dong 2012]
Metals and ions in Geobacillus thermodenitrificans: Ca2+ (isoform Facl1 shows 156% activity and isoform Facl2 shows 193% activity at 1 mM) [Dong 2012]; Co2+ (isoform Facl2 shows 191% activity at 1 mM) [Dong 2012]; K+, NH4+ and Na+ show no effects on the enzyme activity [Dong 2012]
Activators (+) in Geobacillus thermodenitrificans: Triton X-100 (isoform Facl1 shows 1.3% activity and isoform Facl2 shows 232% activity at 1% (v/v)) [Dong 2012]
Inhibitors (-) in Geobacillus thermodenitrificans: Ag+ (isoform Facl1 shows 64% residual activity and isoform Facl2 shows 71% residual activity at 1 mM) [Dong 2012]; Co2+ (isoform Facl1 shows 50% residual activity at 1 mM) [Dong 2012]; Cu2+ (isoform Facl1 shows 64% residual activity and isoform Facl2 shows 33% residual activity at 1 mM) [Dong 2012]; EDTA (isoform Facl1 shows 12% residual activity and isoform Facl2 shows 26% residual activity at 1 mM) [Dong 2012]; Fe2+ (isoform Facl1 shows 57% residual activity and isoform Facl2 shows 36% residual activity at 1 mM) [Dong 2012]; Mn2+ (isoform Facl1 shows 28% residual activity and isoform Facl2 shows 40% residual activity at 1 mM) [Dong 2012]; Ni2+ (isoform Facl1 shows 1.3% residual activity and isoform Facl2 shows no activity at 1 mM) [Dong 2012]; SDS (isoform Facl1 shows 1.3% residual activity and isoform Facl2 shows 2.6% residual activity at 0.05% (w/v)) [Dong 2012]; Zn2+ (isoform Facl1 shows 13% residual activity and isoform Facl2 shows 0.36% residual activity at 1 mM) [Dong 2012]
KM in Geobacillus thermodenitrificans: 0.0064 mM for caproate (isoform Facl1, at pH 7.5 and 60°C) [Dong 2012]; 0.032 mM for palmitate (isoform Facl2, at pH 7.5 and 60°C) [Dong 2012]
kcat/KM in Geobacillus thermodenitrificans: 9.6 mM-1 s-1 for palmitate (isoform Facl2, at pH 7.5 and 60°C) [Dong 2012]; 37.5 mM-1 s-1 for caproate (isoform Facl1, at pH 7.5 and 60°C) [Dong 2012]
Specific activity in Geobacillus thermodenitrificans: 2.8 µmol/min/mg (isoform Facl1, using caproate as substrate, at pH 7.5 and 60°C) [Dong 2012]; 8.7 µmol/min/mg (isoform Facl2, using palmitate as substrate, at pH 7.5 and 60°C) [Dong 2012]
Expression in Geobacillus thermodenitrificans: up-regulated (there is a 6.7fold increase and a 10.8fold increase in the mRNA levels of isoforms facl1 and facl2, respectively, when crude oil is used as a sole carbon source instead of sucrose) [Dong 2012]
Localisation in Geobacillus thermodenitrificans: membrane [Dong 2012]
Subunits in Geobacillus thermodenitrificans: homodimer (2 * 59000, SDS-PAGE) [Dong 2012]
Molecular weight in Geobacillus thermodenitrificans: 59000 Da (2 * 59000, SDS-PAGE) [Dong 2012]; 118000 Da (gel filtration) [Dong 2012]
pH optimum in Geobacillus thermodenitrificans: 7.5 [Dong 2012]
Temperature optimum in Geobacillus thermodenitrificans: 60 °C [Dong 2012]
pH stability in Geobacillus thermodenitrificans: 5-11 (at pH levels from 5.0 to 11.0, isoform Facl activity increases along with an increase of pH, with the maximum activity obtained at pH 7.5, and about 40% of the highest activity still remains at pH 10.0 for isoform Facl1, and about 40% of the highest activity still remains at pH 9.5 for isoform Facl2) [Dong 2012]
Thermal stability in Geobacillus thermodenitrificans: 60 °C (about 40% of the highest activity of isoform Facl1 still remains after incubation at 60°C for 16 h, and above 50% of the highest isoform Facl2 activity still remains after incubation at 60°C for 8 h) [Dong 2012]
Cloning in Geobacillus thermodenitrificans: expressed in Escherichia coli BL21(DE3) cells [Dong 2012]
Purification in Geobacillus thermodenitrificans: nickel chelating Sepharose column chromatography [Dong 2012]
Substrates and products in Brassica napus: ATP + decanoate + CoA -> AMP + diphosphate + decanoyl-CoA [Olsen 1988]; ATP + laurate + CoA -> AMP + diphosphate + lauroyl-CoA [Olsen 1988]; ATP + long-chain carboxylic acid + CoA -> AMP + diphosphate + long-chain acyl-CoA (no activity with 18:1 and 22:1 fatty acid) [Olsen 1988]; ATP + myristate + CoA -> AMP + diphosphate + myristoyl-CoA [Olsen 1988]; ATP + palmitate + CoA -> AMP + diphosphate + palmitoyl-CoA [Olsen 1988]; ATP + (11Z)-eicosenoate + CoA -> AMP + diphosphate + (11Z)-eicosenoyl-CoA [Pongdontri 2001]; ATP + (15Z)-tetracosenoate + CoA -> AMP + diphosphate + (15Z)-tetracosenoyl-CoA [Pongdontri 2001]; ATP + (4Z,7Z,10Z,13Z,16Z,19Z)-docosahexaenoate + CoA -> AMP + diphosphate + (4Z,7Z,10Z,13Z,16Z,19Z)-docosahexaenoyl-CoA [Pongdontri 2001]; ATP + (5Z,8Z,11Z,14Z)-eicosatetraenoate + CoA -> AMP + diphosphate + (5Z,8Z,11Z,14Z)-eicosatetraenoyl-CoA [Pongdontri 2001]; ATP + (6Z)-octadecenoate + CoA -> AMP + diphosphate + (6Z)-octadecenoyl-CoA [Pongdontri 2001]; ATP + (6Z,12Z, 15Z)-octadecatrienoate + CoA -> AMP + diphosphate + (6Z,12Z,15Z)-octadecatrienoyl-CoA [Pongdontri 2001]; ATP + (6Z,9Z,12Z)-octadecatrienoate + CoA -> AMP + diphosphate + (6Z,9Z,12Z)-octadecatrienoyl-CoA [Pongdontri 2001]; ATP + (9E)-octadecenoate + CoA -> AMP + diphosphate + (9E)-octadecenoyl-CoA [Pongdontri 2001]; ATP + (9Z)-hexadecenoate + CoA -> AMP + diphosphate + (9Z)-hexadecenoyl-CoA [Pongdontri 2001]; ATP + (9Z)-octadecenoate + CoA -> AMP + diphosphate + (9Z)-octadecenoyl-CoA [Pongdontri 2001]; ATP + (9Z)-tetradecenoate + CoA -> AMP + diphosphate + (9Z)-tetradecenoyl-CoA [Pongdontri 2001]; ATP + (9Z,12Z)-octadecadienoate + CoA -> AMP + diphosphate + (9Z,12Z)-octadecadienoyl-CoA [Pongdontri 2001]; ATP + dodecanoate + CoA -> AMP + diphosphate + dodecanoyl-CoA [Pongdontri 2001]; ATP + hexadecanoate + CoA -> AMP + diphosphate + hexadecanoyl-CoA [Pongdontri 2001]; ATP + octadecanoate + CoA -> AMP + diphosphate + octadecanoyl-CoA [Pongdontri 2001]; ATP + tetradecanoate + CoA -> AMP + diphosphate + tetradecanoyl-CoA [Pongdontri 2001]; the enzyme ACS6 preferrs long-chain fatty acids that contain a cis-9 double bond [Pongdontri 2001]
KM in Brassica napus: 0.009 mM for (6Z,9Z,12Z)-octadecatrienoate (pH 8.5, 30°C) [Pongdontri 2001]; 0.009 mM for (9Z)-tetradecenoate (pH 8.5, 30°C) [Pongdontri 2001]; 0.009 mM for (9Z)-hexadecenoate (pH 8.5, 30°C) [Pongdontri 2001]; 0.01 mM for tetradecanoate (pH 8.5, 30°C) [Pongdontri 2001]; 0.014 mM for hexadecanoate (pH 8.5, 30°C) [Pongdontri 2001]; 0.017 mM for (5Z,8Z,11Z,14Z)-eicosatetraenoate (pH 8.5, 30°C) [Pongdontri 2001]; 0.02 mM for (6Z,12Z, 15Z)-octadecatrienoate (pH 8.5, 30°C) [Pongdontri 2001]; 0.021 mM for (9Z,12Z)-octadecadienoate (pH 8.5, 30°C) [Pongdontri 2001]; 0.024 mM for (9Z)-octadecenoate (pH 8.5, 30°C) [Pongdontri 2001]; 0.048 mM for (6Z)-octadecenoate (pH 8.5, 30°C) [Pongdontri 2001]; 0.072 mM for octadecanoate (pH 8.5, 30°C) [Pongdontri 2001]; 0.1 mM for dodecanoate (pH 8.5, 30°C) [Pongdontri 2001]; 0.109 mM for (9E)-octadecenoate (pH 8.5, 30°C) [Pongdontri 2001]; 0.167 mM for (11Z)-eicosenoate (pH 8.5, 30°C) [Pongdontri 2001]; 0.222 mM for (4Z,7Z,10Z,13Z,16Z,19Z)-docosahexaenoate (pH 8.5, 30°C) [Pongdontri 2001]; 0.253 mM for (15Z)-tetracosenoate (pH 8.5, 30°C) [Pongdontri 2001]
Localisation in Brassica napus: glyoxysome [Olsen 1988]; membrane (most highly active in light membrane fraction) [Pongdontri 2001]
Source tissue in Brassica napus: seed [Olsen 1988]; embryo (strong enzyme expression) [Pongdontri 2001]; flower (strong enzyme expression) [Pongdontri 2001]
Subunits in Brassica napus: x * 76000, calculation from nucleotide sequence [Pongdontri 2001]
Molecular weight in Brassica napus: 76000 Da (x * 76000, calculation from nucleotide sequence) [Pongdontri 2001]
Cloning in Brassica napus: expression in Escherichia coli [Pongdontri 2001]
Purification in Brassica napus: partial, recombinant enzyme [Pongdontri 2001]
Natural substrates and products in Drosophila melanogaster: ATP + a long-chain carboxylate + CoA -> AMP + diphosphate + an acyl-CoA [Liu 2014]
Substrates and products in Drosophila melanogaster: ATP + arachidonate + CoA -> AMP + diphosphate + arachidonoyl-CoA [Oba 2006]; ATP + decanoate + CoA -> AMP + diphosphate + decanoyl-CoA [Oba 2006]; ATP + laurate + CoA -> AMP + diphosphate + lauroyl-CoA [Oba 2006]; ATP + linoleate + CoA -> AMP + diphosphate + linoleoyl-CoA [Oba 2006]; ATP + octanoate + CoA -> AMP + diphosphate + octanoyl-CoA [Oba 2006]; ATP + oleate + CoA -> AMP + diphosphate + oleoyl-CoA [Oba 2006]; lauric acid -> ? [Inouye 2010]; linoleic acid + ATP + CoA -> linoleoyl-CoA + AMP + diphosphate [Inouye 2010]
Cofactors in Drosophila melanogaster: ATP [Oba 2006, Liu 2014]
Inhibitors (-) in Drosophila melanogaster: arachidonic acid (concentration above 10 microM) [Inouye 2010]; linoleic acid (concentration above 10 microM) [Inouye 2010]; oleic acid (concentration above 10 microM) [Inouye 2010]
KM in Drosophila melanogaster: 0.00168 mM for lauric acid [Inouye 2010]; 0.00188 mM for linoleic acid [Inouye 2010]
Function in Drosophila melanogaster: malfunction (abdominal segmentation defects of dAcsl mutants resemble those of gap gene knirps. The central expression domain of Kni transcripts or proteins is reduced whereas the adjacent domains of another gap gene Hunchback are correspondingly expanded in these mutants. Consequently, the striped pattern of the pair-rule gene Even-skipped is disrupted, phenotype, overview) [Zhang 2011]; physiological function (dAcsl is the Drosophila homolog of human ACSL4 and their functions are highly conserved in the processes ranging from lipid metabolism to the establishment of visual wiring, both maternal and zygotic dAcsl are required for embryonic segmentation) [Zhang 2011]; malfunction (dAcsl mutants exhibit neuromuscular junction (NMJ) overgrowth that is suppressed by reducing the doses of the bone morphogenetic protein, BMP, pathway components, accompanied by increased levels of activated BMP receptor Thickveins (Tkv) and phosphorylated mothers against decapentaplegic (Mad), the effector of the BMP signaling at NMJ terminals. In addition, Rab11, a small GTPase involved in endosomal recycling, is mislocalized in dAcsl mutant NMJs, and the membrane association of Rab11 is reduced in dAcsl mutant brains. The staining pattern of Rab11 is markedly alteredin dAcsl mutant NMJs, the abnormal Rab11 localization is specifically caused by dAcsl mutations. Consistently, the BMP receptor Tkv accumulates in early endosomes but is reduced in recycling endosomes in dAcsl mutant NMJs. The level of activated BMP receptor Tkv is elevated in dAcsl mutants. Phenotype, overview. The extended presynaptic distribution of Rab11 is completely reversed by both presynaptic and ubiquitous expression of human ACSL4) [Liu 2014]; physiological function (dAcsl, the Drosophila orthologue of ACSL4 and ACSL3, inhibits synaptic growth by attenuating bone morphogenetic protein, BMP, signaling, a major growth-promoting pathway at neuromuscular junction (NMJ) synapses. dAcsl is also required for the recycling of photoreceptor rhodopsin in the eyes, implying a general role for dAcsl in regulating endocytic recycling of membrane receptors, dAcsl promotes rhodopsin recycling in photoreceptors, dAcsl inhibits endocytosis of BMP receptors. dAcsl regulates the membrane distribution of Rab11 at NMJs. dAcsl genetically interacts with rab11 in attenuating BMP signaling at NMJ synapses through facilitating Rab11 dependent BMP receptor recycling) [Liu 2014]
Localisation in Drosophila melanogaster: neuromuscular junction [Liu 2014]; synapse [Liu 2014]
Variants in Drosophila melanogaster: chimeric protein with firefly luciferase, EC 1.13.12.7, 4% of luminescence activity from Photinus pyralis luciferase activity [Inouye 2010]; K294E (naturally occuring mutant of dAcs1, K294E is located in the AMP-binding domain) [Zhang 2011]; Q419R (naturally occuring mutant of dAcs1) [Zhang 2011]; W685stop (naturally occuring mutant of dAcs1, W685stop removes the last 33 amino acids) [Zhang 2011]; recombinant expression of human gene ACSL4 in Drosophila melanogaster dAcsl mutant and complementation of reversed distribution of Rab11 [Liu 2014]
Molecular weight in Drosophila melanogaster: 52500 Da (SDS-PAGE) [Oba 2006]
pH range in Drosophila melanogaster: 7.5-8.5 [Inouye 2010]
pI in Drosophila melanogaster: 6.5 (estimated from amino acid sequence) [Oba 2006]
Cloning in Drosophila melanogaster: expressed in Escherichia coli [Oba 2006]; expression in Escherichia coli [Inouye 2010]; dACS1, genotyping [Zhang 2011]
Purification in Drosophila melanogaster: Ni-chelate affinity column chromatography [Oba 2006]
Natural substrates and products in Saccharomyces cerevisiae: ATP + long-chain carboxylic acid + CoA -> ? (at 36°C the enzyme is required for the utilization of exogenous myristate by the N-myristoyltransferase. This requirement is not apparent at 24°C or 30°C, suggesting that another acylCoA synthetase activity with differing chain length and/or temperature optima exists) [Duronio 1992]
Substrates and products in Saccharomyces cerevisiae: ATP + myristate + CoA -> AMP + diphosphate + myristoyl-CoA [Duronio 1992]; ATP + oleate + CoA -> AMP + diphosphate + oleoyl-CoA [Li 2007]; ATP + lignocerate + CoA -> AMP + diphosphate + lignoceroyl-CoA [Black 2007]; ATP + palmitate + CoA -> AMP + diphosphate + palmitoyl-CoA [Black 2007]
Cofactors in Saccharomyces cerevisiae: ATP [Li 2007, Black 2007]
Metals and ions in Saccharomyces cerevisiae: Mg2+ (required, 10 mM) [Li 2007]
Activators (+) in Saccharomyces cerevisiae: Triton X-100 [Black 2007]
KM in Saccharomyces cerevisiae: 0.0183 mM for CoA (in 50 mM Tris-HCl, pH 8.0, 10 mM MgCl2, at 30°C) [Li 2007]; 0.0516 mM for ATP (in 50 mM Tris-HCl, pH 8.0, 10 mM MgCl2, at 30°C) [Li 2007]; 0.0711 mM for oleate (in 50 mM Tris-HCl, pH 8.0, 10 mM MgCl2, at 30°C) [Li 2007]
Specific activity in Saccharomyces cerevisiae: 0.121 µmol/min/mg (in the presence of 10 mM MnCl2, at pH 8.0) [Li 2007]; 0.145 µmol/min/mg (in the presence of 10 mM MgCl2, at pH 8.0) [Li 2007]
Localisation in Saccharomyces cerevisiae: cytosol [Black 2007]; membrane [Black 2007]; peroxisome [Black 2007]
Subunits in Saccharomyces cerevisiae: homodimer (2 * 72500, gel filtration) [Li 2007]
Molecular weight in Saccharomyces cerevisiae: 72500 Da (2 * 72500, gel filtration) [Li 2007]; 145000 Da (gel filtration) [Li 2007]; 77870 Da (calculated from amino acid sequence) [Black 2007]
pI in Saccharomyces cerevisiae: 7.58 (calculated from amino acid sequence) [Black 2007]
Cloning in Saccharomyces cerevisiae: expressed in Escherichia coli [Li 2007]
Purification in Saccharomyces cerevisiae: Ni-NTA resin column chromatography and Sephacryl S-200 HR gel filtration [Li 2007]
Natural substrates and products in Mycobacterium tuberculosis: ATP + o-succinyl-1-benzoate + CoA -> AMP + diphosphate + o-succinyl-1-benzoyl-CoA (a step in the bacterial biosynthesis of menaquinone from chorismate, pathway overview) [Lu 2008]; the acyl-CoA synthetase is involved in bacterial menaquinone biosynthesis [Lu 2008]; ATP + a long-chain fatty acid + CoA -> AMP + diphosphate + a long-chain acyl-CoA [Rosen 2017]
Substrates and products in Mycobacterium tuberculosis: ATP + o-succinyl-1-benzoate + CoA -> AMP + diphosphate + o-succinyl-1-benzoyl-CoA (a two-step reaction via o-succinyl-1-benzoyl-AMP intermediate) [Lu 2008]; ATP + laurate + CoA -> AMP + diphosphate + lauroyl-CoA (high activity) [Rosen 2017]; ATP + oleate + CoA -> AMP + diphosphate + oleoyl-CoA (high activity) [Rosen 2017]; ATP + palmitate + CoA -> AMP + diphosphate + palmitoyl-CoA (highest activity) [Rosen 2017]; the enzyme shows very low activity with acetate, propionate, butyrate, valerate, and caprylate [Rosen 2017]
Cofactors in Mycobacterium tuberculosis: ATP [Lu 2008, Rosen 2017]
Metals and ions in Mycobacterium tuberculosis: Mg2+ [Lu 2008]
Inhibitors (-) in Mycobacterium tuberculosis: 5'-deoxy-5'-[([(1E)-5-[2-(methoxycarbonyl)phenyl]-5-oxopent-1-en-1-yl]sulfonyl)amino]adenosine (mechanism of covalent inhibition) [Lu 2008]; 5'-deoxy-5'-[([(1E)-5-[2-(methoxycarbonyl)phenyl]hexa-1,5-dien-1-yl]sulfonyl)amino]adenosine (mechanism of covalent inhibition) [Lu 2008]; 5'-deoxy-5'-[([4-[2-(methoxycarbonyl)phenyl]-4-oxobutanoyl]sulfamoyl)amino]adenosine (mechanism of covalent inhibition) [Lu 2008]; 5'-deoxy-5'-[([4-[2-(methoxycarbonyl)phenyl]pent-4-enoyl]sulfamoyl)amino]adenosine (mechanism of covalent inhibition) [Lu 2008]; 5'-O-([4-[2-(methoxycarbonyl)phenyl]-4-oxobutanoyl]sulfamoyl)adenosine (mechanism of covalent inhibition) [Lu 2008]; 5'-O-([4-[2-(methoxycarbonyl)phenyl]pent-4-enoyl]sulfamoyl)adenosine (mechanism of covalent inhibition) [Lu 2008]; design and construction of mechanism-based inhibitors of MenE [Lu 2008]
IC50 in Mycobacterium tuberculosis: 0.0057 mM for 5'-deoxy-5'-[([(1E)-5-[2-(methoxycarbonyl)phenyl]-5-oxopent-1-en-1-yl]sulfonyl)amino]adenosine [Lu 2008]; 0.034 mM for 5'-deoxy-5'-[([4-[2-(methoxycarbonyl)phenyl]-4-oxobutanoyl]sulfamoyl)amino]adenosine [Lu 2008]; 0.038 mM for 5'-O-([4-[2-(methoxycarbonyl)phenyl]-4-oxobutanoyl]sulfamoyl)adenosine [Lu 2008]; 0.2 mM for 5'-deoxy-5'-[([(1E)-5-[2-(methoxycarbonyl)phenyl]hexa-1,5-dien-1-yl]sulfonyl)amino]adenosine (above) [Lu 2008]; 0.2 mM for 5'-deoxy-5'-[([4-[2-(methoxycarbonyl)phenyl]pent-4-enoyl]sulfamoyl)amino]adenosine (above) [Lu 2008]; 0.2 mM for 5'-O-([4-[2-(methoxycarbonyl)phenyl]pent-4-enoyl]sulfamoyl)adenosine (above) [Lu 2008]
Function in Mycobacterium tuberculosis: malfunction (enzyme deletion results in enhanced susceptibility to pyrazinoic acid and rifampin but not to isoniazid or ethambutol) [Rosen 2017]
Cloning in Mycobacterium tuberculosis: menE, expression of N-terminally His-tagged enzyme in Escherichia coli strain BL21(DE3) [Lu 2008]; expressed in Escherichia coli BL21 cells [Rosen 2017]
Purification in Mycobacterium tuberculosis: recombinant N-terminally His-tagged enzyme from Escherichia coli strain BL21(DE3) by metal affinity chromatography [Lu 2008]; Ni-NTA agarose column chromatography [Rosen 2017]

Enzyme: EC 6.2.1.3: long-chain-fatty-acid-CoA ligase.
Protein in Arabidopsis thaliana: studied in [Fulda 2004, Pulsifer 2012, De Marcos Lousa 2013, Jessen 2015]; isoenzyme LACS2 [Schnurr 2004]; Col-0, Ws-0, gene OPCL1 [Kienow 2008]; isozymes LACS1-LACS9 [Zhao 2010]
Names used in Arabidopsis thaliana: LACS2 [Schnurr 2004]; fatty acyl-CoA synthetase [Kienow 2008]; the enzyme belongs to a fatty acyl-CoA synthetase family, which is distinct from the known long-chain fatty acyl-CoA synthetase, LACS, and the 4-coumarate:CoA ligase, 4CL, families, overview [Kienow 2008]; OPC-8:CoA ligase [Kienow 2008]; OPCL1 [Kienow 2008]; protein At1g20510 [Kienow 2008]; LACS1 [Zhao 2010]; long-chain acyl-CoA synthetase 1 [Zhao 2010]; FATP [Pulsifer 2012]; fatty acid transport protein [Pulsifer 2012]; LACS1 (isoform) [Pulsifer 2012]; LACS2 (isoform) [Pulsifer 2012]; LACS3 (isoform) [Pulsifer 2012]; long-chain acyl-CoA synthetase [Pulsifer 2012]; LACS6 (isoform) [De Marcos Lousa 2013]; LACS7 (isoform) [De Marcos Lousa 2013]; long chain acyl-CoA synthetase [De Marcos Lousa 2013]; LACS4 (isoform) [Jessen 2015]; LACS9 (isoform) [Jessen 2015]; Long-chain acyl-coenzyme A synthetase [Jessen 2015]
Protein in Geobacillus thermodenitrificans: studied in [Dong 2012]
Names used in Geobacillus thermodenitrificans: Facl1 (isoform) [Dong 2012]; Facl2 (isoform) [Dong 2012]; fatty acid CoA synthetase, AMP forming [Dong 2012]; long-chain fatty acid CoA ligase [Dong 2012]
Protein in Brassica napus: studied in [Olsen 1988]; acs6 (Q9FNT6) [Pongdontri 2001]
Names used in Brassica napus: ACS6 [Pongdontri 2001]
Protein in Drosophila melanogaster: Dmel\CG6178 (Q9VCC6) [Oba 2006, Inouye 2010]; isozyme dAcsl [Zhang 2011]; studied in [Liu 2014]
Names used in Drosophila melanogaster: CG6178 [Oba 2006]; fatty acyl-CoA synthetase [Oba 2006]; long fatty acyl-CoA synthetase [Inouye 2010]; ACSL [Zhang 2011]; dAcsl [Zhang 2011, Liu 2014]; long-chain acyl-CoA synthetase [Zhang 2011]; acyl-CoA synthetase long-chain [Liu 2014]
Protein in Saccharomyces cerevisiae: studied in [Duronio 1992, Li 2007]; PCS60 (P38137), FAT1 (P38225), FAA2 (P39518) [Black 2007]
Names used in Saccharomyces cerevisiae: ACSL [Li 2007]; Faa1p [Li 2007]; fatty acid CoA ligase: AMP forming [Li 2007]; long chain acyl-CoA synthetase [Li 2007]; ACS [Black 2007]; Acyl-CoA synthetase [Black 2007]; Faa1p (in the peroxisome) [Black 2007]; Faa2p [Black 2007]; Faa3p (in the membrane) [Black 2007]; Faa4p (in membrane and cytosol) [Black 2007]; Fat1p [Black 2007]; Fat2p [Black 2007]; fatty acid thiokinase [Black 2007]; fatty acid:CoA ligase, AMP-forming [Black 2007]; YBR041W [Black 2007]; YBR222C [Black 2007]; YER015W [Black 2007]
Protein in Mycobacterium tuberculosis: studied in [Lu 2008, Rosen 2017]
Names used in Mycobacterium tuberculosis: Acyl-CoA synthetase [Lu 2008]; MenE [Lu 2008]; FadD2 [Rosen 2017]; long-chain fatty acyl coenzyme A ligase [Rosen 2017]

References:
[Duronio 1992] Duronio, R.J.; Knoll, L.J.; Gordon, J.I. Isolation of a Saccharomyces cerevisiae long chain fatty acyl:CoA synthetase gene (FAA1) and assessment of its role in protein N-myristoylation (1992), J. Cell Biol., 117, 515-529.
[Olsen 1988] Olsen, J.A.; Huang, A.H.C. Glyoxysomal acyl-CoA synthetase and oxidase from germinating elm, rape and maize seed (1988), Phytochemistry, 27, 1601-1603.
[Pongdontri 2001] Pongdontri, P.; Hills, M. Characterization of a novel plant acyl-coA synthetase that is expressed in lipogenic tissues of Brassica napus L (2001), Plant Mol. Biol., 47, 717-726.
[Fulda 2004] Fulda, M.; Schnurr, J.; Abbadi, A.; Heinz, E.; Browse, J. Peroxisomal Acyl-CoA synthetase activity is essential for seedling development in Arabidopsis thaliana (2004), Plant Cell, 16, 394-405.
[Schnurr 2004] Schnurr, J.; Shockey, J.; Browse, J. The acyl-CoA synthetase encoded by LACS2 is essential for normal cuticle development in Arabidopsis (2004), Plant Cell, 16, 629-642.
[Li 2007] Li, H.; Melton, E.M.; Quackenbush, S.; DiRusso, C.C.; Black, P.N. Mechanistic studies of the long chain acyl-CoA synthetase Faa1p from Saccharomyces cerevisiae (2007), Biochim. Biophys. Acta, 1771, 1246-1253.
[Black 2007] Black, P.N.; DiRusso, C.C. Yeast acyl-CoA synthetases at the crossroads of fatty acid metabolism and regulation (2007), Biochim. Biophys. Acta, 1771, 286-298.
[Oba 2006] Oba, Y.; Tanaka, K.; Inouye, S. Catalytic properties of domain-exchanged chimeric proteins between firefly luciferase and Drosophila fatty acyl-CoA synthetase CG6178 (2006), Biosci. Biotechnol. Biochem., 70, 2739-2744.
[Lu 2008] Lu, X.; Zhang, H.; Tonge, P.J.; Tan, D.S. Mechanism-based inhibitors of MenE, an acyl-CoA synthetase involved in bacterial menaquinone biosynthesis (2008), Bioorg. Med. Chem. Lett., 18, 5963-5966.
[Kienow 2008] Kienow, L.; Schneider, K.; Bartsch, M.; Stuible, H.P.; Weng, H.; Miersch, O.; Wasternack, C.; Kombrink, E. Jasmonates meet fatty acids: functional analysis of a new acyl-coenzyme A synthetase family from Arabidopsis thaliana (2008), J. Exp. Bot., 59, 403-419.
[Inouye 2010] Inouye, S. Firefly luciferase: an adenylate-forming enzyme for multicatalytic functions (2010), Cell. Mol. Life Sci., 67, 387-404.
[Zhang 2011] Zhang, Y.; Zhang, Y.; Gao, Y.; Zhao, X.; Wang, Z. Drosophila long-chain acyl-CoA synthetase acts like a gap gene in embryonic segmentation (2011), Dev. Biol., 353, 259-265.
[Zhao 2010] Zhao, L.; Katavic, V.; Li, F.; Haughn, G.W.; Kunst, L. Insertional mutant analysis reveals that long-chain acyl-CoA synthetase 1 (LACS1), but not LACS8, functionally overlaps with LACS9 in Arabidopsis seed oil biosynthesis (2010), Plant J., 64, 1048-1058.
[Dong 2012] Dong, Y.; Du, H.; Gao, C.; Ma, T.; Feng, L. Characterization of two long-chain fatty acid CoA ligases in the Gram-positive bacterium Geobacillus thermodenitrificans NG80-2 (2012), Microbiol. Res., 167, 602-607.
[Pulsifer 2012] Pulsifer, I.P.; Kluge, S.; Rowland, O. Arabidopsis long-chain acyl-CoA synthetase 1 (LACS1), LACS2, and LACS3 facilitate fatty acid uptake in yeast (2012), Plant Physiol. Biochem., 51, 31-39.
[De Marcos Lousa 2013] De Marcos Lousa, C.; van Roermund, C.W.; Postis, V.L.; Dietrich, D.; Kerr, I.D.; Wanders, R.J.; Baldwin, S.A.; Baker, A.; Theodoulou, F.L. Intrinsic acyl-CoA thioesterase activity of a peroxisomal ATP binding cassette transporter is required for transport and metabolism of fatty acids (2013), Proc. Natl. Acad. Sci. USA, 110, 1279-1284.
[Rosen 2017] Rosen, B.C.; Dillon, N.A.; Peterson, N.D.; Minato, Y.; Baughn, A.D. Long-chain fatty acyl coenzyme A ligase FadD2 mediates intrinsic pyrazinamide resistance in Mycobacterium tuberculosis (2017), Antimicrob. Agents Chemother., 61, e02130-16 .
[Liu 2014] Liu, Z.; Huang, Y.; Hu, W.; Huang, S.; Wang, Q.; Han, J.; Zhang, Y.Q. dAcsl, the Drosophila ortholog of acyl-CoA synthetase long-chain family member 3 and 4, inhibits synapse growth by attenuating bone morphogenetic protein signaling via endocytic recycling (2014), J. Neurosci., 34, 2785-2796 .
[Jessen 2015] Jessen, D.; Roth, C.; Wiermer, M.; Fulda, M. Two activities of long-chain acyl-coenzyme A synthetase are involved in lipid trafficking between the endoplasmic reticulum and the plastid in Arabidopsis (2015), Plant Physiol., 167, 351-366 .